Organism: Homo sapiens
Source: OmniPath curated transcription factor targets

Targets, with the resources that list them (3):
- DBH (dopamine beta-hydroxylase): CollecTRI, DoRothEA, ExTRI, NTNU.Curated, PAZAR, TFactS, TRRUST; PMID 10037744, 10644760, 11034547, 11948255, 12609984, 14512028, 16280598, 21241805 and 3 more
- SLC6A2 (solute carrier family 6 member 2): CollecTRI, ExTRI, PAZAR, TFactS; PMID 11923423, 21241805
- TLX2 (T cell leukemia homeobox 2): CollecTRI, DoRothEA, GEREDB, TRRUST; PMID 20044949

Transcription factor: PHOX2A (paired like homeobox 2A)
